Possible Homo sapiens genes, matched automatically to the figure's text: BCR, NOTCH1, ADAM17

Caption: Intracellular signalling changes with a potential relevance for NOTCH1 activation as observed in SU-DHL4 cells after rituximab and obinutuzumab in-vitro treatment. Antigen binding to the B-cell receptor induces Ca2+-flux and activates the MAPK and Pi3K/AKT signalling pathways. All three signalling events have been linked to modulation of ADAM10/ADAM17 activity. Both metalloproteases were shown to promote the first cleavage step to release the NICD1 transcription factor. Likewise, an increase in NOTCH1 signalling could be associated with an activation of the B-cell receptor signalling cascade. As well as B-cell receptor activation, rituximab binding to CD20 can induce Ca2+-flux, MAKP signalling and AKT activation. In keeping with this notion, NOTCH1 signalling was shown to be inducible by rituximab treatment in SU-DHL4 cells. Phosphoproteomic studies in SU-DHL4 cells revealed a significant decrease in ADAM17 Ser791 phosphorylation at one hour after start of rituximab treatment. ADAM17 Ser791 de-phosphorylation has been associated with an increase in ADAM17 activity. Obinutuzumab binding to CD20 induces MAPK signalling, but only weak AKT activation and no measurable Ca2+-flux in SU-DHL4 cells. NOTCH1 signalling was induced to a much lower degree by obinutuzumab than by rituximab treatment and ADAM17 Ser791 phosphorylation was not significantly altered.
Paper: NOTCH1 Signalling: A key pathway for the development of high-risk chronic lymphocytic leukaemia. Jennifer Edelmann. Front Oncol. 2022;12:1019730. PMC9606825, F2
Pathway figure: NOTCH1 Signalling: A key pathway for the development of high-risk chronic lymphocytic leukaemia
